CASP-Model Sepsis Triggers Systemic Innate Immune Responses Revealed by the Systems-Level Signaling Pathways
CASP-Model Sepsis Triggers Systemic Innate Immune Responses Revealed by the Systems-Level Signaling Pathways. Hannan Ai, et al. Front Immunol. 2022;13:907646. PMC9238352, F6

Comparison on the rendered NOD-like receptor signaling pathway (mmu04621). (A) GSE24327_A; (B) GSE24327_B; (C) GSE24327_C.

Candidate Homo sapiens genes, from OCR of the figure and alias matching: AN, RBMX, BAD, PAM, GER
Candidate Mus musculus genes, from OCR of the figure and alias matching: te, da, am, pr, Bad, Ng, Pam, Ty
